Reaction: Diphosphate + XMP <-> 5-Phospho-alpha-D-ribose 1-diphosphate + Xanthine (SABIO-RK)

Enterococcus faecalis: xanthine phosphoribosyltransferase (EC 2.4.2.22), xpt (Q831Y0). Source: Xanthine phosphoribosyltransferase from Streptococcus faecalis. Properties and specificity (PMID 4216296).
  Xanthine + 5-Phospho-alpha-D-ribose 1-diphosphate => XMP + Diphosphate; pH 7.5, 37 °C; Km(Xanthine) 2e-05 M, concentration(5-Phospho-alpha-D-ribose 1-diphosphate) 0 to 0.001 M, Km(5-Phospho-alpha-D-ribose 1-diphosphate) 5.3e-05 M, concentration(Xanthine) 0 to 0.001 M, Vmax 6.083e-05 mol s^-1 g^-1
  5-Phospho-alpha-D-ribose 1-diphosphate + Xanthine => XMP + Diphosphate; rate law Substrate inhibition; pH 7.5, 37 °C; Ki(Xanthine) 2.4e-05 M, concentration(5-Phospho-alpha-D-ribose 1-diphosphate) 0.001 M, concentration(Xanthine) 4e-06 M, concentration(Xanthine) 0.001 M
  5-Phospho-alpha-D-ribose 1-diphosphate + Xanthine => Diphosphate + XMP; inhibited by 3-Methylxanthine; rate law Inhibition; pH 7.5, 37 °C; concentration(3-Methylxanthine) 0.001 M, concentration(5-Phospho-alpha-D-ribose 1-diphosphate) 0.001 M, concentration(Xanthine) 4e-06 to 5e-05 M, Ki(3-Methylxanthine) 0.00062 M
  Xanthine + 5-Phospho-alpha-D-ribose 1-diphosphate => Diphosphate + XMP; inhibited by 8-Mercaptoxanthine; rate law Inhibition; pH 7.5, 37 °C; concentration(Xanthine) 4e-06 to 5e-05 M, concentration(5-Phospho-alpha-D-ribose 1-diphosphate) 0.001 M, Ki(8-Mercaptoxanthine) 0.00039 M, concentration(8-Mercaptoxanthine) 0.001 M
  5-Phospho-alpha-D-ribose 1-diphosphate + Xanthine => XMP + Diphosphate; inhibited by 2-Thioxanthine; rate law Inhibition; pH 7.5, 37 °C; concentration(2-Thioxanthine) 0.001 M, concentration(Xanthine) 4e-06 to 5e-05 M, Ki(2-Thioxanthine) 0.00038 M, concentration(5-Phospho-alpha-D-ribose 1-diphosphate) 0.001 M
  5-Phospho-alpha-D-ribose 1-diphosphate + Xanthine => XMP + Diphosphate; inhibited by 6-Thioxanthine; rate law Inhibition; pH 7.5, 37 °C; concentration(6-Thioxanthine) 0.001 M, Ki(6-Thioxanthine) 0.00034 M, concentration(5-Phospho-alpha-D-ribose 1-diphosphate) 0.001 M, concentration(Xanthine) 4e-06 to 5e-05 M
  5-Phospho-alpha-D-ribose 1-diphosphate + Xanthine => XMP + Diphosphate; inhibited by 2,6-Dithioxanthine; rate law Inhibition; pH 7.5, 37 °C; concentration(5-Phospho-alpha-D-ribose 1-diphosphate) 0.001 M, concentration(Xanthine) 4e-06 to 5e-05 M, Ki(2,6-Dithioxanthine) 0.00015 M, concentration(2,6-Dithioxanthine) 0.001 M
  Xanthine + 5-Phospho-alpha-D-ribose 1-diphosphate => Diphosphate + XMP; inhibited by 2-Hydroxy-6-methylthiopurine; rate law Inhibition; pH 7.5, 37 °C; concentration(Xanthine) 4e-06 to 5e-05 M, Ki(2-Hydroxy-6-methylthiopurine) 0.00017 M, concentration(2-Hydroxy-6-methylthiopurine) 0.001 M, concentration(5-Phospho-alpha-D-ribose 1-diphosphate) 0.001 M
  5-Phospho-alpha-D-ribose 1-diphosphate + Xanthine => XMP + Diphosphate; inhibited by 5,7-Dihydroxy-v-triazolo[4,5-d]pyrimidine; rate law Inhibition; pH 7.5, 37 °C; concentration(Xanthine) 4e-06 to 5e-05 M, concentration(5-Phospho-alpha-D-ribose 1-diphosphate) 0.001 M, concentration(5,7-Dihydroxy-v-triazolo[4,5-d]pyrimidine) 0.001 M, Ki(5,7-Dihydroxy-v-triazolo[4,5-d]pyrimidine) 0.00011 M
  Xanthine + 5-Phospho-alpha-D-ribose 1-diphosphate => Diphosphate + XMP; inhibited by 4,6-Dihydroxypyrazolo[3,4-d]pyrimidine; rate law Inhibition; pH 7.5, 37 °C; concentration(5-Phospho-alpha-D-ribose 1-diphosphate) 0.001 M, concentration(4,6-Dihydroxypyrazolo[3,4-d]pyrimidine) 0.001 M, concentration(Xanthine) 4e-06 to 5e-05 M, Ki(4,6-Dihydroxypyrazolo[3,4-d]pyrimidine) 0.00031 M
  5-Phospho-alpha-D-ribose 1-diphosphate + Xanthine => Diphosphate + XMP; inhibited by 4-Mercapto-6-hydroxypyrazolo[3,4-d]pyrimidine; rate law Inhibition; pH 7.5, 37 °C; concentration(4-Mercapto-6-hydroxypyrazolo[3,4-d]pyrimidine) 0.001 M, concentration(Xanthine) 4e-06 to 5e-05 M, concentration(5-Phospho-alpha-D-ribose 1-diphosphate) 0.001 M, Ki(4-Mercapto-6-hydroxypyrazolo[3,4-d]pyrimidine) 0.0002 M
  Xanthine + 5-Phospho-alpha-D-ribose 1-diphosphate => XMP + Diphosphate; inhibited by 5,7-Dihydroxypyrazolo[4,3-d]pyrimidine; rate law Inhibition; pH 7.5, 37 °C; Ki(5,7-Dihydroxypyrazolo[4,3-d]pyrimidine) 2.2e-06 M, concentration(Xanthine) 4e-06 to 5e-05 M, concentration(5-Phospho-alpha-D-ribose 1-diphosphate) 0.001 M, concentration(5,7-Dihydroxypyrazolo[4,3-d]pyrimidine) 0.001 M
  Xanthine + 5-Phospho-alpha-D-ribose 1-diphosphate => XMP + Diphosphate; inhibited by 5,7-Dihydroxy(1,2,5)thiadiazolo[3,4-d]pyrimidine; rate law Inhibition; pH 7.5, 37 °C; concentration(Xanthine) 4e-06 to 5e-05 M, Ki(5,7-Dihydroxy(1,2,5)thiadiazolo[3,4-d]pyrimidine) 3.2e-05 M, concentration(5-Phospho-alpha-D-ribose 1-diphosphate) 0.001 M, concentration(5,7-Dihydroxy(1,2,5)thiadiazolo[3,4-d]pyrimidine) 0.001 M
  Xanthine + 5-Phospho-alpha-D-ribose 1-diphosphate => Diphosphate + XMP; inhibited by 2,4-Dihydroxypteridine; rate law Inhibition; pH 7.5, 37 °C; Ki(2,4-Dihydroxypteridine) 2.4e-05 M, concentration(5-Phospho-alpha-D-ribose 1-diphosphate) 0.001 M, concentration(2,4-Dihydroxypteridine) 0.001 M, concentration(Xanthine) 4e-06 to 5e-05 M
  5-Phospho-alpha-D-ribose 1-diphosphate + Xanthine => Diphosphate + XMP; inhibited by 2,4-Dihydroxypyrido[3,2-d]pyrimidine; rate law Inhibition; pH 7.5, 37 °C; Ki(2,4-Dihydroxypyrido[3,2-d]pyrimidine) 4.1e-06 M, concentration(2,4-Dihydroxypyrido[3,2-d]pyrimidine) 0.001 M, concentration(Xanthine) 4e-06 to 5e-05 M, concentration(5-Phospho-alpha-D-ribose 1-diphosphate) 0.001 M
  Xanthine + 5-Phospho-alpha-D-ribose 1-diphosphate => Diphosphate + XMP; inhibited by Orotate; rate law Inhibition; pH 7.5, 37 °C; concentration(Orotate) 0.001 M, Ki(Orotate) 0.0046 M, concentration(Xanthine) 4e-06 to 5e-05 M, concentration(5-Phospho-alpha-D-ribose 1-diphosphate) 0.001 M
Escherichia coli: xanthine phosphoribosyltransferase (EC 2.4.2.22), gpt (P0A9M5). Source: Crystal structure of Escherichia coli xanthine phosphoribosyltransferase (PMID 9100006).
  Xanthine + 5-Phospho-alpha-D-ribose 1-diphosphate => Diphosphate + XMP; cofactor Mg2+; recombinant; 25 °C; kcat 150.1 ± 2.9 s^-1, Km(Xanthine) 3.05e-05 ± 2.6e-06 M, concentration(5-Phospho-alpha-D-ribose 1-diphosphate) 0.0017 M, kcat/Km(Xanthine) 4.9e+06 ± 5e+05 M^-1 s^-1, concentration(Mg2+) 0.1 M
Homo sapiens: hypoxanthine phosphoribosyltransferase (EC 2.4.2.8). Source: Unusual substrate specificity of a chimeric hypoxanthine-guanine phosphoribosyltransferase containing segments from the Plasmodium falciparum and human enzymes (PMID 10833458).
  Xanthine + 5-Phospho-alpha-D-ribose 1-diphosphate => XMP + Diphosphate; kcat 0.062 s^-1, kcat/Km(Xanthine) 0 to 205.6 M^-1 s^-1, concentration(Xanthine) 2.5e-05 to 0.0003 M, concentration(5-Phospho-alpha-D-ribose 1-diphosphate) 0.003 M